Relations of Homo sapiens LRRC72 in Comparative Toxicogenomics Database, through Pathway Commons

LRRC72 is affected by propanal [PMID 26079696].